ldlra (ZFIN:ZDB-GENE-031217-1)
Organism: Danio rerio
Type: Gene Ontology causal activity model

Annotated activities:
- ldlra has low-density lipoprotein particle receptor activity [PMID 25201834]
- ldlra acts causally upstream of or within cellular response to lipopolysaccharide [PMID 29187523]
- ldlra acts causally upstream of or within cholesterol homeostasis [PMID 29187523]
- ldlra acts causally upstream of or within receptor-mediated endocytosis involved in cholesterol transport [PMID 25201834]